A KEGG ortholog group

## Pathways
- Phosphotransferase system (PTS) (map02060)

## Functional classification
- KEGG Orthology (KO) > Brite Hierarchies > Protein families: signaling and cellular processes > Transporters
- Transporters > Phosphotransferase system (PTS) > Enzyme II > Fructoselysine/glucoselysine-specific II component

The ortholog described above: fructoselysine/glucoselysine PTS system EIIC component
KEGG ortholog K19508
Symbol: gfrC

## Cross-references
- COG: COG3715
- GO: 0008982
- TC: 4.A.6.1.19

## References
- Miller KA et al. A Mannose Family Phosphotransferase System Permease and Associated Enzymes Are Required for Utilization of Fructoselysine and Glucoselysine in Salmonella enterica Serovar Typhimurium. J Bacteriol 197:2831-9 (2015) PMID:26100043
